Relations of Homo sapiens ZNF511 in Comparative Toxicogenomics Database, through Pathway Commons

ZNF511 is affected by Resveratrol [PMID 23557933]; all-trans-retinoic acid [PMID 33167477]; atrazine [PMID 22378314]; butan-1-ol [PMID 29432896]; coumarin [PMID 35688186]; cyclosporin A [PMID 25562108]; disodium selenite [PMID 18175754]; sunitinib [PMID 31533062].